Reactions and enzymes of one metabolic pathway
1. 1,4-dihydroxy-2-naphthoate + oxidized electron carrier = 2-carboxy-1,4-naphthoquinone + reduced two electron carrier
   enzyme: no enzyme assigned
   note: natural substrates, generic
   ids: MetaCyc RXN-17066
Gene names in square brackets are Swiss-Prot proteins with that EC number.

Pathway: superpathway of phylloquinol biosynthesis (MetaCyc pathway; reactions matched in BKMS-react)